Relations of Homo sapiens SNCB in Comparative Toxicogenomics Database, through Pathway Commons
This database curates links between chemicals and genes. Its gene-to-gene pairs are inferred by rule, often only because both genes are linked to the same chemical, so the cited papers may not show a direct effect.

SNCB has its expression controlled by PPARA [PMID 19710929].
SNCB has its state changed by AQP7 [PMID 11972053, 32406909]; AQP9 [PMID 11972053, 19341753, 32406909]; AS3MT [PMID 28537708, 32406909]; CTSL [PMID 23968587, 32406909]; GSTO1 [PMID 16930657, 32406909]; PNP [PMID 12928150, 19248796, 32406909]; SLCO1B1 [PMID 16479312, 32406909].
SNCB is affected by N(alpha)-methyl-L-tryptophan [PMID 31054353]; N-methyl-4-phenylpyridinium [PMID 24810058]; arsenite(3-) [PMID 23974009, 32406909]; benzo[a]pyrene [PMID 27901495]; butyric acid [PMID 34581912]; cisplatin [PMID 27392435]; diazinon [PMID 22964155]; ethylparaben [PMID 37690743]; hydrogen peroxide [PMID 21179406]; lead(0) [PMID 28903495]; pirinixic acid [PMID 19710929]; valproic acid [PMID 25979313].
SNCB is in a complex with G3BP1.